Relations of Homo sapiens NKAPD1 in Comparative Toxicogenomics Database, through Pathway Commons
Pathway Commons computed the links between genes from records about chemicals. Many just mean that two genes share a chemical or a treatment in the cited papers.

NKAPD1 has its expression controlled by NOG [PMID 27188386].
NKAPD1 is affected by Aflatoxin B2 alpha [PMID 30157460]; FR900359 [PMID 37730182]; N(alpha)-methyl-L-tryptophan [PMID 31054353]; Resveratrol [PMID 23557933]; aflatoxin B1 [PMID 27153756]; cadmium dichloride [PMID 26472689]; dicrotophos [PMID 28302478]; dorsomorphin [PMID 27188386]; doxorubicin [PMID 29803840]; formaldehyde [PMID 20655997]; gallic acid [PMID 34408198]; hydrogen peroxide [PMID 20044591]; phenylmercury acetate [PMID 26272509, 27188386]; theophylline [PMID 18951874]; trichostatin A [PMID 24935251]; valproic acid [PMID 23179753, 24383497, 25979313, 28001369]; vorinostat [PMID 27188386].